# PCDHB14
Organism: Homo sapiens
Identifier: Q9Y5E9
Protein name: Protocadherin beta-14

Regulation collected from pathway and interaction resources:
1. PCDHB14 (Protocadherin beta-14) acts on PCDHB14 [CellChatDB; PMID 32694982, 35253643]
2. Binding partners, no direction known: PSTPIP1 [HuRI, IntAct; PMID 25416956, 32296183]; RBMY1F [HuRI, IntAct; PMID 25416956, 32296183]

Intercellular roles and location: adhesion, cell adhesion, cell surface, cell surface ligand, intracellular, plasma membrane, plasma membrane transmembrane, receptor, transmembrane, transmembrane predicted